Depletion of L-arginine induces autophagy as a cytoprotective response to endoplasmic reticulum stress in human T lymphocytes
Depletion of L-arginine induces autophagy as a cytoprotective response to endoplasmic reticulum stress in human T lymphocytes. Rósula García-Navas, et al. Autophagy. 2012 Nov 1;8(11):1557-1576. PMC3494587

Figure 12. Schematic model of ER involvement in L-Arg depletion-induced autophagy, survival and apoptosis. (A) This is a schematic outline to portray a plausible mechanism of how L-Arg deprivation induces autophagy via ER stress. Activated ERN1 splices a 26-nucleotide sequence from XBP-1, resulting in a translational frame-shift to generate sXBP1, a potent transcription factor involved in the expression of ER-associated degradation (ERAD) genes, such as ER degradation-enhancing mannosidase-like protein 1 (EDEM1). At the same time, MAPK8 is phosphorylated, allowing the release of BECN1 from the BECN1-BCL2 complex and the generation of the autophagosome. In addition, phosphorylation of EIF2S1 by EIF2AK4, or by EIF2AK3 in the absence of EIF2AK4, induces the expression of genes as ATF4 and other genes involved in the activation of the autophagy pathway. (B) Apoptosis (right) and survival (left) responses triggered by L-Arg depletion are dependent on ER stress and autophagy. Depletion of L-Arg induces an ER stress response that triggers autophagy as a way for survival (left). When autophagy is inhibited, ER stress signals lead to apoptosis (right). See the text for further details.

Automatic matches of the figure's words to Homo sapiens gene names (unchecked): EIF2AK4, BECN1, BCL2, MAPK8, EIF2S1, PI3, ATF4, XBP1, EDEM1, ATG12
